Relations of Homo sapiens HOXA5 in Comparative Toxicogenomics Database, through Pathway Commons
Pathway Commons computed the links between genes from records about chemicals. Many just mean that two genes share a chemical or a treatment in the cited papers.

HOXA5 has its expression controlled by EGF [PMID 34480604]; FGF2 [PMID 34480604]; FGF9 [PMID 34480604].
HOXA5 is affected by 17beta-estradiol [PMID 21632981, 31614463]; 4,4'-sulfonyldiphenol [PMID 25912373]; 5-aza-2'-deoxycytidine [PMID 17891453]; Arsenic Trioxide [PMID 21461292]; CHIR 99021 [PMID 34480604]; Lactic Acid [PMID 30851411]; N(alpha)-methyl-L-tryptophan [PMID 31054353]; S-(1,2-dichlorovinyl)-L-cysteine [PMID 33725128]; all-trans-retinoic acid [PMID 16604517, 16788091, 17198874, 20488242, 21934132, 28689802]; arotinoid acid [PMID 34480604]; benzo[a]pyrene [PMID 27901495]; bisphenol A [PMID 29275510, 30951980, 31601247]; calcitriol [PMID 21592394]; cisplatin [PMID 27392435]; cortisol [PMID 34480604]; cyclosporin A [PMID 25562108]; cytarabine [PMID 21198554]; geraniol [PMID 27683099]; mono(2-ethylhexyl) phthalate [PMID 36695872]; nickel atom [PMID 24768652, 25583101]; quercetin [PMID 21632981]; silicon dioxide [PMID 34973136]; sodium arsenite [PMID 12760830]; temozolomide [PMID 31758290]; testosterone [PMID 21592394].
HOXA5 is affected by trichostatin A [PMID 17891453]; urethane [PMID 28818685]; valproic acid [PMID 29154799].